MNXR118104: reaction in the MetaNetX namespace

Reaction: chanoclavine-I aldehyde = didehydroagroclavine + H2O
Mass and charge balanced.

The same reaction in each source database:
- KEGG R12094: Chanoclavine-I aldehyde + H+ <=> 6,8-Dimethyl-6,7,8,9-tetradehydroergoline + H2O
- MetaCyc RXN-13469: chanoclavine-I aldehyde => 6,8-dimethyl-6,7,8,9-tetradehydroergoline + H2O
- ModelSEED rxn45161: Chanoclavine-I aldehyde = H2O + 6,8-Dimethyl-6,7,8,9-tetradehydroergoline
